JWS Online model wolf-user-5

 Edit

wolf

Transduction of intracellular and intercellular dynamics in yeast glycolytic oscillations.

  • Jana Wolf
  • J Passarge
  • OJ Somsen
  • Jacky L Snoep
  • Reinhart Heinrich
  • Hans V Westerhoff
Biophys. J. 2000; 78 (3): 1145-1153
Abstract
Under certain well-defined conditions, a population of yeast cells exhibits glycolytic oscillations that synchronize through intercellular acetaldehyde. This implies that the dynamic phenomenon of the oscillation propagates within and between cells. We here develop a method to establish by which route dynamics propagate through a biological reaction network. Application of the method to yeast demonstrates how the oscillations and the synchronization signal can be transduced. That transduction is not so much through the backbone of glycolysis, as via the Gibbs energy and redox coenzyme couples (ATP/ADP, and NADH/NAD), and via both intra- and intercellular acetaldehyde.

Compartments (id, dimensions, size)
default_compartment 3.0 1.0
Species (id, initial quantity, compartment)
at ATP 2.0
na NAD 0.6
s1 glucose 1.0
s2 fructose-1,6-bisphosphate 5.0
s3 triose phosphates 0.6
s4 triphosphoglycerate 0.7
s5 pyruvate 8.0
s6 acetaldehyde 0.08
s6o external acetaldehyde 0.02

Reactions (id, equation, then rate law)
v_1 glucose transporter ∅ = s1

k0
v_10 s6o = ∅

k9 * s6o
v_11 at = ∅

k7 * at
v_2 s1 + {2.0}at = s2

k1 * s1 * at / (1 + pow(at / ki, n))
v_3 s2 = {2.0}s3

k2 * s2
v_4 s3 = na

k8 * s3 * (ntot - na)
v_5 s3 + na = s4 + at

(k31 * k32 * s3 * na * (atot - at) - k33 * k34 * s4 * at * (ntot - na)) / (k33 * (ntot - na) + k32 * (atot - at))
v_6 s4 = s5 + at

k4 * s4 * (atot - at)
v_7 s5 = s6

k5 * s5
v_8 s6 = na

k6 * s6 * (ntot - na)
v_9 s6 = {0.1}s6o

k10 * (s6 - s6o)

Global parameters

Id Value
atot 4.0
k0 50.0
k1 550.0
k10 375.0
k2 9.8
k31 323.8
k32 76411.1
k33 57823.1
k34 23.7
k4 80.0
k5 9.7
k6 2000.0
k7 28.0
k8 85.7
k9 80.0
ki 1.0
n 4.0
ntot 1.0

Local parameters

Id Value Reaction

Assignment rules

Rate rules

Algebraic rules

Trigger Assignments